KE2 : Decrease, GTPCH-1 leads to KE3 : Decrease, Tetrahydrobiopterin
Key event relationship 952, AOP-Wiki
Upstream event: KE2 : Decrease, GTPCH-1
Downstream event: KE3 : Decrease, Tetrahydrobiopterin

Taxa (evidence): Homo sapiens (high), Bos taurus (high), Mus musculus (high), Rattus norvegicus (high)
Life stages: All life stages (high)
Sex: Unspecific (high)

Part of:
- Peptide Oxidation Leading to Hypertension (AOP 149)

Description:
Guanosine triphosphate cyclohydrolase-1 (GTPCH-1) is the rate-limiting enzyme in the de novo biosynthesis of BH4, which is an essential cofactor for eNOS and NO generation (Wang et al., 2008). Oxidative stress can disrupt and decrease GTPCH-1 activity, leading to decreased BH4 levels and subsequent uncoupling of eNOS.

Biological plausibility:
As GTPCH-1 is required for BH4 biosynthesis, there is strong biological plausibility for this relationship.
Many studies demonstrated that deletion of GTPCH-1 led to the deficiency of BH4 in endothelial cells. In the hph-1 mouse model, cardiac GTPCH-1 enzymatic activity was reduced by 90% compared to wild-type mice, which led to 60% reduction in BH4 levels (Adlam et al., 2012). In another mouse model of endothelial-targeted deletion of GTPCH-1, BH4 levels in lung, heart and aorta were significantly decreased compared to wild-type mice (Chuaiphichai et al., 2014). GTPCH-1 siRNA significantly reduced GTPCH-1 enzyme activity and BH4 levels in murine sEnd.1 and aortic endothelial cells (Crabtree et al., 2009; Tatham et al., 2009; Wang et al., 2008). The selective GTPCH-1 inhibitor diaminohydroxypyrimidine (DAHP) reduced levels of BH4 in bovine aortic endothelial cells (BAECs) (Wang et al., 2008). Also, transgenic overexpression of GTPCH-1 increased BH4 protein levels in murine hearts and aortas, leading to enhanced eNOS activity (Alp et al., 2003; Carnicer et al., 2012).

Empirical evidence:
Include consideration of temporal concordance here
Exposure to a wide range of stimuli led to a decrease in both GTPCH-1 expression and activity and a decrease in BH4 levels, indicating strong empirical support between these two key events. An assumption that a decrease in GTPCH-1 expression and activity also results in a decrease in BH4 levels was made for these studies.
After myocardial reperfusion, GTPCH-1 activity decreased from 100% to 50% and arterial BH4 levels was reduced by 32% (Jayaram et al., 2015).
IL6/TNF/LPS (4 ng/mL, 10 nmol/L, 80 ng/mL) stimulation for 24 hours induced a 3-fold upregulation of GTPCH-1 gene expression and 3- to 4-fold increase in vascular BH4 (Antoniades et al., 2011). For this evidence, an assumption that a change in GTPCH-1 gene expression would affect GTPCH-1 enzyme activity was made.
Cigarette smoke extract (CSE, 5%) exposure for 4 hours significantly decreased BH4 levels from 100% to 50% and GTPCH-1 expression from 100% to 51%, while a lower concentration of 2.5% CSE did not cause a significant change in bovine aortic endothelial cells (Abdelghany et al., 2017).
In BAECs, stimulation with 25 μM 4-hydroxy-2-nonenal decreased BH4 levels from 10 pmol/mg protein to 6.1 pmol/mg protein and GTPCH-1 activity from 27 pmol/hr/mg protein to 23 pmol/hr/mg protein (Whitsett et al., 2007).
In a rat hypertensive model, the decrease in GTPCH-1 protein expression (via densitometry of western blot band intensity, 0.089 control to 0.0087) and BH4 (33.71±3.318 pmol control to 17.144±2.251 pmol) induced by aortic coarctation was attenuated by clofibrate treatment (GTPCH-1: 0.088±0.022 band intensity, BH4: 32.534±5.809 pmol) (Cervantes-Pérez et al., 2012).

Uncertainties and inconsistencies:
There are no uncertainties or inconsistencies.

Quantitative understanding:
Is it known how much change in the first event is needed to impact the second? Are there known modulators of the response-response relationships? Are there models or extrapolation approaches that help describe those relationships?
Based on the relationship between GTPCH-1 and BH4, it would be possible that any change in GTPCH-1 activity would affect BH4 biosynthesis. The studies above showed that there are many modulators of the response-response relationships including cardiac reperfusion (Jayaram et al., 2015), cytokines (Antoniades et al., 2011), CSE (Abdelghany et al., 2017), and 4-hydroxy-2-nonenal (Whitsett et al., 2007).

Taxonomic applicability:
The relationship between GTPCH-1 and BH4 is supported in humans (Jayaram et al., 2015), cows (Abdelghany et al., 2017; Whitsett et al., 2007, Wang et al., 2008), mice (Adlam et al., 2012; Chuaiphichai et al., 2014; Crabtree et al., 2009; Tatham et al., 2009; Wang et al., 2008) and rats (Cervantes-Pérez et al., 2012).

References:
AbdelGhany, T., Ismail, R., Elmahdy, M., Mansoor F, Zweier J, Lowe, F., and Zweier, JL. (2017). Cigarette Smoke Constituents Cause Endothelial Nitric Oxide Synthase Dysfunction and Uncoupling due to Depletion of Tetrahydrobiopterin with Degradation of GTP Cyclohydrolase. Nitric Oxide (Under review).
Adlam, D., Herring, N., Douglas, G., De Bono, J.P., Li, D., Danson, E.J., Tatham, A., Lu, C.-J., Jennings, K.A., Cragg, S.J., et al. (2012). Regulation of β-adrenergic control of heart rate by GTP-cyclohydrolase 1 (GCH1) and tetrahydrobiopterin. Cardiovasc. Res. 93, 694–701.
Alp, N.J., Mussa, S., Khoo, J., Cai, S., Guzik, T., Jefferson, A., Goh, N., Rockett, K.A., and Channon, K.M. (2003). Tetrahydrobiopterin-dependent preservation of nitric oxide-mediated endothelial function in diabetes by targeted transgenic GTP-cyclohydrolase I overexpression. J. Clin. Invest. 112, 725–735.
Antoniades, C., Cunnington, C., Antonopoulos, A., Neville, M., Margaritis, M., Demosthenous, M., Bendall, J., Hale, A., Cerrato, R., Tousoulis, D., et al. (2011). Induction of vascular GTP-cyclohydrolase I and endogenous tetrahydrobiopterin synthesis protect against inflammation-induced endothelial dysfunction in human atherosclerosis. Circulation 124, 1860–1870.
Carnicer, R., Hale, A.B., Suffredini, S., Liu, X., Reilly, S., Zhang, M.H., Surdo, N.C., Bendall, J.K., Crabtree, M.J., Lim, G.B.S., et al. (2012). Cardiomyocyte GTP cyclohydrolase 1 and tetrahydrobiopterin increase NOS1 activity and accelerate myocardial relaxation. Circ. Res. 111, 718–727.
Cervantes-Pérez, L.G., Ibarra-Lara, M. de la L., Escalante, B., Del Valle-Mondragón, L., Vargas-Robles, H., Pérez-Severiano, F., Pastelín, G., and Sánchez-Mendoza, M.A. (2012). Endothelial nitric oxide synthase impairment is restored by clofibrate treatment in an animal model of hypertension. Eur. J. Pharmacol. 685, 108–115.
Chen, C.-A., Lin, C.-H., Druhan, L.J., Wang, T.-Y., Chen, Y.-R., and Zweier, J.L. (2011). Superoxide induces endothelial nitric-oxide synthase protein thiyl radical formation, a novel mechanism regulating eNOS function and coupling. J. Biol. Chem. 286, 29098–29107.
Chuaiphichai, S., McNeill, E., Douglas, G., Crabtree, M.J., Bendall, J.K., Hale, A.B., Alp, N.J., and Channon, K.M. (2014). Cell-autonomous role of endothelial GTP cyclohydrolase 1 and tetrahydrobiopterin in blood pressure regulation. Hypertension 64, 530–540.
Crabtree, M.J., Tatham, A.L., Al-Wakeel, Y., Warrick, N., Hale, A.B., Cai, S., Channon, K.M., and Alp, N.J. (2009). Quantitative regulation of intracellular endothelial nitric-oxide synthase (eNOS) coupling by both tetrahydrobiopterin-eNOS stoichiometry and biopterin redox status: insights from cells with tet-regulated GTP cyclohydrolase I expression. J. Biol. Chem. 284, 1136–1144.
Jayaram, R., Goodfellow, N., Zhang, M.H., Reilly, S., Crabtree, M., De Silva, R., Sayeed, R., and Casadei, B. (2015). Molecular mechanisms of myocardial nitroso-redox imbalance during on-pump cardiac surgery. Lancet Lond. Engl. 385 Suppl 1, S49.
Tatham, A.L., Crabtree, M.J., Warrick, N., Cai, S., Alp, N.J., and Channon, K.M. (2009). GTP cyclohydrolase I expression, protein, and activity determine intracellular tetrahydrobiopterin levels, independent of GTP cyclohydrolase feedback regulatory protein expression. J. Biol. Chem. 284, 13660–13668.
Wang, S., Xu, J., Song, P., Wu, Y., Zhang, J., Chul Choi, H., and Zou, M.-H. (2008). Acute inhibition of guanosine triphosphate cyclohydrolase 1 uncouples endothelial nitric oxide synthase and elevates blood pressure. Hypertension 52, 484–490.
Whitsett, J., Picklo, M.J., and Vasquez-Vivar, J. (2007). 4-Hydroxy-2-nonenal increases superoxide anion radical in endothelial cells via stimulated GTP cyclohydrolase proteasomal degradation. Arterioscler. Thromb. Vasc. Biol. 27, 2340–2347.